Functional annotation network
Vitamin D ameliorates adipose browning in chronic kidney disease cachexia. Wai W. Cheung, et al. Sci Rep. 2020;10:14175. PMC7447759, F8

Functional annotation network. Ingenuity Pathway Analysis of alternations in energy metabolism, skeletal and muscular system development and function, and organismal injury and abnormalities in CKD mice relative to sham mice. Data were analyzed through the use of IPA (QIAGEN Inc., https://www.qiagenbioinformatics.com/products/ingenuity-pathway-analysis). The colored genes in the networks are differentially expressed between CKD mice relative to sham mice. Node color represents the expression status. Red: up-regulated in CKD mice relative to sham mice; green: down-regulated in CKD mice relative to sham mice. Increased expression of genes are ATP2A2, CSRP3, CYFIP2, FHL1, GNG2, MYL2, TNNC1 and TPM3, and decreased expression of genes are ATF3, FOS, ITPR1 and MAFF.

Text mining of the figure suggests these Homo sapiens genes: ATP2A2, TPM3, CP, MYL2, ITPR1, MAFF, CYFIP2, GNG2, TNNC1, FHL1, FOS, ATF3, CSRP3
Text mining of the figure suggests these Mus musculus genes: Atp2a2, Tag, Tpm3, Cp, Myl2, Itpr1, Maff, Cyfip2, Gng2, Tnnc1, Fhl1, Fos, Atf3, Csrp3
